MNXR96027: R group artificial flux

Reaction: 2 (9Z,12Z,15Z,18Z,21Z)-tetracosapentaenoyl-CoA [side 1] + 6 FADH2 [side 2] + 4 NADPH [side 2] = 6 FAD [side 2] + 3 R group 5 Coenzyme A homo sapiens [side 1] + 4 NADP(+) [side 2]
Not balanced or not checked. Transport between compartments.
Compounds:
- (9Z,12Z,15Z,18Z,21Z)-tetracosapentaenoyl-CoA (MNXM1104016; chebi:74083), C45H68N7O17P3S, charge -4, SMILES CC/C=C\C/C=C\C/C=C\C/C=C\C/C=C\CCCCCCCC(=O)SCCNC(=O)CCNC(=O)[C@H](O)C(C)(C)COP(=O)([O-])OP(=O)([O-])OC[C@H]1O[C@@H](N2C=NC3=C2N=CN=C3N)[C@H](O)[C@@H]1OP(=O)([O-])[O-]
- FADH2 (MNXM1105762; chebi:58307), C27H33N9O15P2, charge -2, SMILES CC1=CC2=C(C=C1C)N(C[C@H](O)[C@H](O)[C@H](O)COP(=O)([O-])OP(=O)([O-])OC[C@H]1O[C@@H](N3C=NC4=C3N=CN=C4N)[C@H](O)[C@@H]1O)C1=C(N2)C(=O)NC(=O)N1
- NADPH (MNXM738702; chebi:57783), C21H26N7O17P3, charge -4, SMILES NC(=O)C1=CN([C@@H]2O[C@H](COP(=O)([O-])OP(=O)([O-])OC[C@H]3O[C@@H](N4C=NC5=C4N=CN=C5N)[C@H](OP(=O)([O-])[O-])[C@@H]3O)[C@@H](O)[C@H]2O)C=CC1
- FAD (MNXM1364149; chebi:57692), C27H33N9O15P2, charge 0, SMILES CC1=CC2=C(C=C1C)N(C[C@H](O)[C@H](O)[C@H](O)COP(=O)(O)OP(=O)(O)OC[C@H]1O[C@@H](N3C=NC4=C3N=CN=C4N)[C@H](O)[C@@H]1O)C1=NC(=O)NC(=O)C1=N2
- R group 5 Coenzyme A homo sapiens (MNXM4800; biggM:R5coa_hs)
- NADP(+) (MNXM5; chebi:58349), C21H25N7O17P3, charge -3, SMILES NC(=O)C1=CC=C[N+]([C@@H]2O[C@H](COP(=O)([O-])OP(=O)([O-])OC[C@H]3O[C@@H](N4C=NC5=C4N=CN=C5N)[C@H](OP(=O)([O-])[O-])[C@@H]3O)[C@@H](O)[C@H]2O)=C1

The same reaction in each source database:
- BiGG ARTFR55 (R group artificial flux): 3 Flavin adenine dinucleotide oxidized [mitochondrion] + 2 Nicotinamide adenine dinucleotide phosphate [mitochondrion] + 1.5 R group 5 Coenzyme A homo sapiens [cytosol] = 3 Flavin adenine dinucleotide reduced [mitochondrion] + 2 H+ [mitochondrion] + 2 Nicotinamide adenine dinucleotide phosphate - reduced [mitochondrion] + Tetracosapentaenoyl coenzyme A, n-3 [cytosol]
